Transcription factor: Nr2c1 (nuclear receptor subfamily 2, group C, member 1)
Species: Mus musculus
Database: TRRUST v2
Content: regulatory links found by sentence-based text mining and checked by hand

Repressed targets (2):
- Esr1 (estrogen receptor 1 (alpha)): PMID 12093804
- Gata1 (GATA binding protein 1): PMID 17974920
